# C6a-C8y:O6a+*-*+N4x:C2c+O6a-C8y+O5x; N1a-N4x:*-C8y:C8y-C8y
KEGG reaction class RC03428 (atom-type changes at the reaction centre, the different atoms and the matched atoms)

Substrate-product pairs
- 3-(1-Carboxyvinyloxy)anthranilate / 3,4-Dihydro-2-methylene-3-oxo-2H-1,4-benzoxazine-5-carboxylate

Reactions
- 3-(1-Carboxyvinyloxy)anthranilate <=> 3,4-Dihydro-2-methylene-3-oxo-2H-1,4-benzoxazine-5-carboxylate (R11362)

Pathways
- Biosynthesis of enediyne antibiotics (rn01059)
- Metabolic pathways (rn01100)
- Biosynthesis of secondary metabolites (rn01110)

Orthologs
- benzoxazolinate moiety biosynthesis protein SgcD5 (K21176)
